Relations of Homo sapiens ERI2 in Comparative Toxicogenomics Database, through Pathway Commons

ERI2 is affected by 2,3,7,8-tetrachlorodibenzodioxine [PMID 21570461, 22574217]; Arsenic [PMID 25304211]; Enterolactone [PMID 19167446]; aflatoxin B1 [PMID 19770486, 22100608]; amiodarone [PMID 19774075]; bisphenol A [PMID 31601247]; butanal [PMID 26079696]; cisplatin [PMID 27392435]; copper(II) sulfate [PMID 19549813]; coumestrol [PMID 19167446]; cyclosporin A [PMID 25562108]; dicrotophos [PMID 28302478]; ethyl methanesulfonate [PMID 23649840]; formaldehyde [PMID 23649840]; lead(0) [PMID 28903495]; methyl methanesulfonate [PMID 23649840]; paracetamol [PMID 21420995, 29067470, 33387578]; pentanal [PMID 26079696]; quercitrin [PMID 25193878]; silicon dioxide [PMID 25895662]; sunitinib [PMID 31533062]; urethane [PMID 28818685]; valproic acid [PMID 25979313].